MNXR119652: reaction in the MetaNetX namespace

Reaction: (-)-dehydrodiconiferyl acid (MNXM147621) + an electron-transfer quinone (MNXM2824) = (-)-dehydrodiconiferyl acid ketone (MNXM147622) + an electron-transfer quinol (MNXM162252)
Mass and charge balanced.
Compounds:
- (-)-dehydrodiconiferyl acid (MNXM147621; chebi:131932), C20H19O7, charge -1, SMILES COC1=CC([C@@H]2OC3=C(OC)C=C(/C=C/C(=O)[O-])C=C3[C@H]2CO)=CC=C1O
- an electron-transfer quinone (MNXM2824; metacycM:ETR-Quinones), C6O2*4, charge 0, SMILES [*]C1=C([*])C(=O)C([*])=C([*])C1=O
- (-)-dehydrodiconiferyl acid ketone (MNXM147622; chebi:131933), C20H17O7, charge -1, SMILES COC1=CC([C@@H]2OC3=C(OC)C=C(/C=C/C(=O)[O-])C=C3[C@H]2C=O)=CC=C1O
- an electron-transfer quinol (MNXM162252; metacycM:ETR-Quinols), C6H2O2*4, charge 0, SMILES [*]C1=C([*])C(O)=C([*])C([*])=C1O

The same reaction in each source database:
- MetaCyc RXN-15823: (-)-dehydrodiconiferyl acid + an electron-transfer quinone => (-)-dehydrodiconiferyl acid aldehyde + an electron-transfer quinol
- ModelSEED rxn42777: ETR-Quinones + (-)-DCA-C = ETR-Quinols + (-)-DCA-CL
